A KEGG ortholog group

## Reactions catalysed
  D-Lysine <=> (2R,5S)-2,5-Diaminohexanoate (R02852)
  (3S)-3,6-Diaminohexanoate <=> (3S,5S)-3,5-Diaminohexanoate (R03275)

## Pathways
  Lysine degradation (map00310)
  D-Amino acid metabolism (map00470)
  Metabolic pathways (map01100)

## Functional classification
  Enzymes > 5. Isomerases > 5.4  Intramolecular transferases > 5.4.3  Transferring amino groups > 5.4.3.3  lysine 5,6-aminomutase

This ortholog is beta-lysine 5,6-aminomutase beta subunit.
KEGG ortholog K18011
Symbol: kamE
EC: 5.4.3.3

## Cross-references
  GO: 0047702

## References
  Kreimeyer A et al. Identification of the last unknown genes in the fermentation pathway of lysine. J Biol Chem 282:7191-7 (2007) doi:10.1074/jbc.M609829200
